Organism: Clostridium perfringens (strain ATCC 13124 / DSM 756 / JCM 1290 / NCIMB 6125 / NCTC 8237 / Type A)

Member: Phosphomethylpyrimidine synthase, gene thiC (CPF_0670), UniProt Q0TTB7, EC 4.1.99.17
  5-amino-1-(5-phospho-beta-D-ribosyl)imidazole + S-adenosyl-L-methionine = 4-amino-2-methyl-5-(phosphooxymethyl)pyrimidine + CO + 5'-deoxyadenosine + formate + L-methionine + 3 H(+) [RHEA:24840]
  Cofactors: [4Fe-4S] cluster
  Function: Catalyzes the synthesis of the hydroxymethylpyrimidine phosphate (HMP-P) moiety of thiamine from aminoimidazole ribotide (AIR) in a radical S-adenosyl-L-methionine (SAM)-dependent reaction.
  Evidence for the pathway: by sequence model
Member: Thiazole synthase, gene thiG (CPF_1854), UniProt Q0TQ02, EC 2.8.1.10
  [ThiS sulfur-carrier protein]-C-terminal-Gly-aminoethanethioate + 2-iminoacetate + 1-deoxy-D-xylulose 5-phosphate = [ThiS sulfur-carrier protein]-C-terminal Gly-Gly + 2-[(2R,5Z)-2-carboxy-4-methylthiazol-5(2H)-ylidene]ethyl phosphate + 2 H2O + H(+) [RHEA:26297]
  Location: Cytoplasm
  Evidence for the pathway: by sequence model
Member: Probable tRNA sulfurtransferase, gene thiI (CPF_1666), UniProt Q0TQI5, EC 2.8.1.4
  [ThiI sulfur-carrier protein]-S-sulfanyl-L-cysteine + a uridine in tRNA + 2 reduced [2Fe-2S]-[ferredoxin] + ATP + H(+) = [ThiI sulfur-carrier protein]-L-cysteine + a 4-thiouridine in tRNA + 2 oxidized [2Fe-2S]-[ferredoxin] + AMP + diphosphate [RHEA:24176]
  [ThiS sulfur-carrier protein]-C-terminal Gly-Gly-AMP + S-sulfanyl-L-cysteinyl-[cysteine desulfurase] + AH2 = [ThiS sulfur-carrier protein]-C-terminal-Gly-aminoethanethioate + L-cysteinyl-[cysteine desulfurase] + A + AMP + 2 H(+) [RHEA:43340]
  Location: Cytoplasm
  Function: Catalyzes the ATP-dependent transfer of a sulfur to tRNA to produce 4-thiouridine in position 8 of tRNAs, which functions as a near-UV photosensor. Also catalyzes the transfer of sulfur to the sulfur carrier protein ThiS, forming ThiS-thiocarboxylate. This is a step in the synthesis of thiazole, in the thiamine biosynthesis pathway. The sulfur is donated as persulfide by IscS.
  Evidence for the pathway: by sequence model

Sub-pathway: 4-methyl-5-(2-phosphoethyl)-thiazole from 5-(2-hydroxyethyl)-4-methylthiazole
Step 1 of 1: Hydroxyethylthiazole kinase, gene thiM (CPF_1544), UniProt Q0TQV3, EC 2.7.1.50
  5-(2-hydroxyethyl)-4-methylthiazole + ATP = 4-methyl-5-(2-phosphooxyethyl)-thiazole + ADP + H(+) [RHEA:24212]
  Cofactors: Mg(2+)
  Evidence for the pathway: by sequence model

Sub-pathway: thiamine phosphate from 4-amino-2-methyl-5-diphosphomethylpyrimidine and 4-methyl-5-(2-phosphoethyl)-thiazole
Step 1 of 1: Thiamine-phosphate synthase, gene thiE (CPF_1543), UniProt Q0TQV4, EC 2.5.1.3
  2-[(2R,5Z)-2-carboxy-4-methylthiazol-5(2H)-ylidene]ethyl phosphate + 4-amino-2-methyl-5-(diphosphooxymethyl)pyrimidine + 2 H(+) = thiamine phosphate + CO2 + diphosphate [RHEA:47844]
  2-(2-carboxy-4-methylthiazol-5-yl)ethyl phosphate + 4-amino-2-methyl-5-(diphosphooxymethyl)pyrimidine + 2 H(+) = thiamine phosphate + CO2 + diphosphate [RHEA:47848]
  4-methyl-5-(2-phosphooxyethyl)-thiazole + 4-amino-2-methyl-5-(diphosphooxymethyl)pyrimidine + H(+) = thiamine phosphate + diphosphate [RHEA:22328]
  Cofactors: Mg(2+)
  Function: Condenses 4-methyl-5-(beta-hydroxyethyl)thiazole monophosphate (THZ-P) and 2-methyl-4-amino-5-hydroxymethyl pyrimidine pyrophosphate (HMP-PP) to form thiamine monophosphate (TMP).
  Evidence for the pathway: by sequence model

Pathway: thiamine diphosphate biosynthesis (cofactor biosynthesis) in Clostridium perfringens (strain ATCC 13124 / DSM 756 / JCM 1290 / NCIMB 6125 / NCTC 8237 / Type A).
